# ATP:polyphosphate phosphotransferase
KEGG reaction R02184

## Equation
ATP + Polyphosphate <=> ADP + Polyphosphate

## Compounds
ATP (C00002, C10H16N5O13P3)
ADP (C00008, C10H15N5O10P2)
Polyphosphate (C00404, H4P2O7(HPO3)n)

## Substrate-product pairs
ATP / ADP (RC00002)

## Enzymes
ATP-polyphosphate phosphotransferase (EC 2.7.4.1)

## Cross-references
RHEA: 19576
